Mycotoxin biosynthesis in Petromyces alliaceus (Aspergillus alliaceus)

Class: Mycotoxin biosynthesis

Member: Hybrid PKS-NRPS synthetase buaA, gene buaA, UniProt A0A411L027, EC 2.3.1.-, 6.3.2.-
  Function: Hybrid PKS-NRPS synthetase; part of the gene cluster that mediates the biosynthesis of burnettramic acids, an unusual class of bolaamphiphilic pyrrolizidinediones that display potent antibacterial, antifungal, and cytotoxic activities (PubMed:30735051). The first step of the biosynthesis of burnettramic acids is the hydroxylation of proline by the proline hydroxylase buaE to generate 4-hydroxyproline (PubMed:30735051). The PKS-NRPS buaA and trans-enoyl reductase buaC construct the highly reduced polyketide chain, and the condensation (C) domain of buaA then catalyzes the amide bond formation with the activated 4-hydroxyproline (PubMed:30735051). This is followed by the R domain releasing the nascent polyketide-peptide directly via a Dieckmann condensation to afford a tetramic acid fused to the hydroxyproline, generating the bicyclic pyrrolidinedione moiety (PubMed:30735051). The cytochrome P450 monooxygenases buaD and buaG are likely responsible for the multiple hydroxylations on the polyketide chain and its terminus, although in a heterologous context, buaD does not appear to be required. Therefore, while buaG may be a multifunctional cytochrome P450 monooxygenase, it cannot be ruled out that the two secondary alcohols on the polyketide chain could have an acetate origin (PubMed:30735051). Finally, the glycosyltransferase buaB transfers beta-D-mannose to the aglycone burnettramic acid A to form burnettramic acid A (PubMed:30735051). Burnettramic acid B is a minor cis-pyrrolizidine epimer of burnettramic acid A and it is likely that small amounts of it form naturally in acidic environments (PubMed:30735051).
  Evidence for the pathway: experimental (PMID:30735051)
Member: Glycosyltransferase buaB, gene buaB, UniProt A0A411KZY6, EC 2.4.1.-
  Location: Membrane; Single-pass membrane protein
  Function: Glycosyltransferase; part of the gene cluster that mediates the biosynthesis of burnettramic acids, an unusual class of bolaamphiphilic pyrrolizidinediones that display potent antibacterial, antifungal, and cytotoxic activities (PubMed:30735051). The first step of the biosynthesis of burnettramic acids is the hydroxylation of proline by the proline hydroxylase buaE to generate 4-hydroxyproline (PubMed:30735051). The PKS-NRPS buaA and trans-enoyl reductase buaC construct the highly reduced polyketide chain, and the condensation (C) domain of buaA then catalyzes the amide bond formation with the activated 4-hydroxyproline (PubMed:30735051). This is followed by the R domain releasing the nascent polyketide-peptide directly via a Dieckmann condensation to afford a tetramic acid fused to the hydroxyproline, generating the bicyclic pyrrolidinedione moiety (PubMed:30735051). The cytochrome P450 monooxygenases buaD and buaG are likely responsible for the multiple hydroxylations on the polyketide chain and its terminus, although in the heterologous context, buaD does not appear to be required. Therefore, while buaG may be a multifunctional cytochrome P450 monooxygenase, it cannot be ruled out that the two secondary alcohols on the polyketide chain could have an acetate origin (PubMed:30735051). Finally, the glycosyltransferase buaB transfers beta-D-mannose to the aglycone burnettramic acid A to form burnettramic acid A (PubMed:30735051). Burnettramic acid B is a minor cis-pyrrolizidine epimer of burnettramic acid A and it is likely that small amounts of it form naturally in acidic environments (PubMed:30735051).
  Evidence for the pathway: experimental (PMID:30735051)
Member: Trans-enoyl reductase buaC, gene buaC, UniProt A0A411KZZ8, EC 1.-.-.-
  Function: Trans-enoyl reductase; part of the gene cluster that mediates the biosynthesis of burnettramic acids, an unusual class of bolaamphiphilic pyrrolizidinediones that display potent antibacterial, antifungal, and cytotoxic activities (PubMed:30735051). The first step of the biosynthesis of burnettramic acids is the hydroxylation of proline by the proline hydroxylase buaE to generate 4-hydroxyproline (PubMed:30735051). The PKS-NRPS buaA and trans-enoyl reductase buaC construct the highly reduced polyketide chain, and the condensation (C) domain of buaA then catalyzes the amide bond formation with the activated 4-hydroxyproline (PubMed:30735051). This is followed by the R domain releasing the nascent polyketide-peptide directly via a Dieckmann condensation to afford a tetramic acid fused to the hydroxyproline, generating the bicyclic pyrrolidinedione moiety (PubMed:30735051). The cytochrome P450 monooxygenases buaD and buaG are likely responsible for the multiple hydroxylations on the polyketide chain and its terminus, although in the heterologous context, buaD does not appear to be required. Therefore, while buaG may be a multifunctional cytochrome P450 monooxygenase, it cannot be ruled out that the two secondary alcohols on the polyketide chain could have an acetate origin (PubMed:30735051). Finally, the glycosyltransferase buaB transfers beta-D-mannose to the aglycone burnettramic acid A to form burnettramic acid A (PubMed:30735051). Burnettramic acid B is a minor cis-pyrrolizidine epimer of burnettramic acid A and it is likely that small amounts of it form naturally in acidic environments (PubMed:30735051).
  Evidence for the pathway: experimental (PMID:30735051)
Member: Cytochrome P450 monooxygenase buaD, gene buaD, UniProt A0A411KZY9, EC 1.-.-.-
  Cofactors: heme
  Function: Cytochrome P450 monooxygenase; part of the gene cluster that mediates the biosynthesis of burnettramic acids, an unusual class of bolaamphiphilic pyrrolizidinediones that display potent antibacterial, antifungal, and cytotoxic activities (PubMed:30735051). The first step of the biosynthesis of burnettramic acids is the hydroxylation of proline by the proline hydroxylase buaE to generate 4-hydroxyproline (PubMed:30735051). The PKS-NRPS buaA and trans-enoyl reductase buaC construct the highly reduced polyketide chain, and the condensation (C) domain of buaA then catalyzes the amide bond formation with the activated 4-hydroxyproline (PubMed:30735051). This is followed by the R domain releasing the nascent polyketide-peptide directly via a Dieckmann condensation to afford a tetramic acid fused to the hydroxyproline, generating the bicyclic pyrrolidinedione moiety (PubMed:30735051). The cytochrome P450 monooxygenases buaD and buaG are likely responsible for the multiple hydroxylations on the polyketide chain and its terminus, although in the heterologous context, buaD does not appear to be required. Therefore, while buaG may be a multifunctional cytochrome P450 monooxygenase, it cannot be ruled out that the two secondary alcohols on the polyketide chain could have an acetate origin (PubMed:30735051). Finally, the glycosyltransferase buaB transfers beta-D-mannose to the aglycone burnettramic acid A to form burnettramic acid A (PubMed:30735051). Burnettramic acid B is a minor cis-pyrrolizidine epimer of burnettramic acid A and it is likely that small amounts of it form naturally in acidic environments (PubMed:30735051).
  Evidence for the pathway: experimental (PMID:30735051)
Member: Proline hydroxylase buaE, gene buaE, UniProt A0A411L030, EC 1.14.11.-
  Cofactors: Fe(2+)
  Function: Proline hydroxylase; part of the gene cluster that mediates the biosynthesis of burnettramic acids, an unusual class of bolaamphiphilic pyrrolizidinediones that display potent antibacterial, antifungal, and cytotoxic activities (PubMed:30735051). The first step of the biosynthesis of burnettramic acids is the hydroxylation of proline by the proline hydroxylase buaE to generate 4-hydroxyproline (PubMed:30735051). The PKS-NRPS buaA and trans-enoyl reductase buaC construct the highly reduced polyketide chain, and the condensation (C) domain of buaA then catalyzes the amide bond formation with the activated 4-hydroxyproline (PubMed:30735051). This is followed by the R domain releasing the nascent polyketide-peptide directly via a Dieckmann condensation to afford a tetramic acid fused to the hydroxyproline, generating the bicyclic pyrrolidinedione moiety (PubMed:30735051). The cytochrome P450 monooxygenases buaD and buaG are likely responsible for the multiple hydroxylations on the polyketide chain and its terminus, although in the heterologous context, buaD does not appear to be required. Therefore, while buaG may be a multifunctional cytochrome P450 monooxygenase, it cannot be ruled out that the two secondary alcohols on the polyketide chain could have an acetate origin (PubMed:30735051). Finally, the glycosyltransferase buaB transfers beta-D-mannose to the aglycone burnettramic acid A to form burnettramic acid A (PubMed:30735051). Burnettramic acid B is a minor cis-pyrrolizidine epimer of burnettramic acid A and it is likely that small amounts of it form naturally in acidic environments (PubMed:30735051).
  Evidence for the pathway: experimental (PMID:30735051)
Member: Burnettramic acids biosynthesis cluster protein E, gene buaE, UniProt A0A411KZU9
  Function: Part of the gene cluster that mediates the biosynthesis of burnettramic acids, an unusual class of bolaamphiphilic pyrrolizidinediones that display potent antibacterial, antifungal, and cytotoxic activities (PubMed:30735051). The first step of the biosynthesis of burnettramic acids is the hydroxylation of proline by the proline hydroxylase buaE to generate 4-hydroxyproline (PubMed:30735051). The PKS-NRPS buaA and trans-enoyl reductase buaC construct the highly reduced polyketide chain, and the condensation (C) domain of buaA then catalyzes the amide bond formation with the activated 4-hydroxyproline (PubMed:30735051). This is followed by the R domain releasing the nascent polyketide-peptide directly via a Dieckmann condensation to afford a tetramic acid fused to the hydroxyproline, generating the bicyclic pyrrolidinedione moiety (PubMed:30735051). The cytochrome P450 monooxygenases buaD and buaG are likely responsible for the multiple hydroxylations on the polyketide chain and its terminus, although in the heterologous context, buaD does not appear to be required. Therefore, while buaG may be a multifunctional cytochrome P450 monooxygenase, it cannot be ruled out that the two secondary alcohols on the polyketide chain could have an acetate origin (PubMed:30735051). Finally, the glycosyltransferase buaB transfers beta-D-mannose to the aglycone burnettramic acid A to form burnettramic acid A (PubMed:30735051). Burnettramic acid B is a minor cis-pyrrolizidine epimer of burnettramic acid A and it is likely that small amounts of it form naturally in acidic environments (PubMed:30735051). The role of the uncharacterized protein buaF in the biosynthesis of burnettramic acids has still to be determined (Probable).
  Evidence for the pathway: experimental (PMID:30735051)
Member: Cytochrome P450 monooxygenase buaG, gene buaG, UniProt A0A411KZZ4, EC 1.-.-.-
  Cofactors: heme
  Function: Cytochrome P450 monooxygenase; part of the gene cluster that mediates the biosynthesis of burnettramic acids, an unusual class of bolaamphiphilic pyrrolizidinediones that display potent antibacterial, antifungal, and cytotoxic activities (PubMed:30735051). The first step of the biosynthesis of burnettramic acids is the hydroxylation of proline by the proline hydroxylase buaE to generate 4-hydroxyproline (PubMed:30735051). The PKS-NRPS buaA and trans-enoyl reductase buaC construct the highly reduced polyketide chain, and the condensation (C) domain of buaA then catalyzes the amide bond formation with the activated 4-hydroxyproline (PubMed:30735051). This is followed by the R domain releasing the nascent polyketide-peptide directly via a Dieckmann condensation to afford a tetramic acid fused to the hydroxyproline, generating the bicyclic pyrrolidinedione moiety (PubMed:30735051). The cytochrome P450 monooxygenases buaD and buaG are likely responsible for the multiple hydroxylations on the polyketide chain and its terminus, although in the heterologous context, buaD does not appear to be required. Therefore, while buaG may be a multifunctional cytochrome P450 monooxygenase, it cannot be ruled out that the two secondary alcohols on the polyketide chain could have an acetate origin (PubMed:30735051). Finally, the glycosyltransferase buaB transfers beta-D-mannose to the aglycone burnettramic acid A to form burnettramic acid A (PubMed:30735051). Burnettramic acid B is a minor cis-pyrrolizidine epimer of burnettramic acid A and it is likely that small amounts of it form naturally in acidic environments (PubMed:30735051).
  Evidence for the pathway: experimental (PMID:30735051)
